Compound: Gentamicin C2a
KEGG compound C21270

Properties
- Formula: C20H41N5O7
- Exact mass: 463.3006
- Mol weight: 463.57

Reactions
- Gentamicin C2 <=> Gentamicin C2a (R11300)
- Antibiotic JI-20Ba <=> Gentamicin C2a (R11303)

Pathways
- Neomycin, kanamycin and gentamicin biosynthesis (map00524)
- Biosynthesis of secondary metabolites (map01110)

Cross-references
- CAS: 59751-72-3
- PubChem: 315661369
